2-aminobenzoylacetyl-CoA thioesterase
EC 3.1.2.32
Class: Hydrolases > Acting on ester bonds > Thioester hydrolases
Systematic name: (2-aminobenzoyl)acetyl-CoA hydrolase
Also called: pqsE (gene name)

Reaction
- (2-aminobenzoyl)acetyl-CoA + H2O = (2-aminobenzoyl)acetate + CoA

Reactions in KEGG
- (2-Aminobenzoyl)acetyl-CoA + H2O <=> (2-Aminobenzoyl)acetate + CoA (R11542)

Substrates
- (2-aminobenzoyl)acetyl-CoA; H2O

Products
- (2-aminobenzoyl)acetate; CoA

Pathways
- Phenazine biosynthesis (map00405)
- Biosynthesis of secondary metabolites (map01110)

Comment
- The enzyme, characterized from the bacterium Pseudomonas aeruginosa, participates in the production of the signal molecule 2-heptyl-4(1H)-quinolone (HHQ).

Orthologs
- 2-aminobenzoylacetyl-CoA thioesterase (pqsE, K20257)

History
- EC 3.1.2.32 created 2016

References
- Yu S et al. Structure elucidation and preliminary assessment of hydrolase activity of PqsE, the Pseudomonas quinolone signal (PQS) response protein. Biochemistry 48:10298-307 (2009) PMID:19788310
- Drees SL and Fetzner S. PqsE of Pseudomonas aeruginosa Acts as Pathway-Specific Thioesterase in the Biosynthesis of Alkylquinolone Signaling Molecules. Chem Biol 22:611-8 (2015) PMID:25960261
